CUL2: innate immunity interactions
Curated in InnateDB. Organism: Homo sapiens.

COPS5 physically associates with CUL2 (physical association). anti tag coimmunoprecipitation, epithelial cell, embryonic kidney cell line, PMID 21145461
COPS6 physically associates with CUL2 (physical association). anti tag coimmunoprecipitation, epithelial cell, embryonic kidney cell line, PMID 21145461
CUL2 physically associates with COPS5 (physical association). anti tag coimmunoprecipitation, epithelial cell, embryonic kidney cell line, PMID 21145461
DCUN1D1 physically associates with CUL2 (physical association). anti tag coimmunoprecipitation, epithelial cell, embryonic kidney cell line, PMID 21145461
NEDD8 physically associates with CUL2 (physical association). anti tag coimmunoprecipitation, epithelial cell, embryonic kidney cell line, PMID 21145461